Organism: Mus musculus

Receptors in cell-cell communication lists:
1. Ghrhr (Growth hormone-releasing hormone receptor): listed by Baccin 2020, Cain 2020, CellChatDB v2, CellTalkDB, ConnectomeDB2025, LIANA mouse consensus, NicheNet v1, OmniPath ligrecextra, Skelly 2018, Yuzwa 2016; [this ligand] signalling; secreted signaling; inferred from the human pair; stimulation; secreted ligand; curators' verdict: not expressed; PMID 26917260, 27777568, 1333056, 7680413, 34599099, 10537133, 33060564
2. Vipr1 (Vasoactive intestinal polypeptide receptor 1): listed by Baccin 2020, Cain 2020, CellChatDB v2, CellTalkDB, Ding 2016, LIANA mouse consensus, NicheNet v1, OmniPath ligrecextra, Skelly 2018; [this ligand] signalling; secreted signaling; stimulation; secreted ligand; curators' verdict: not expressed; PMID 10655511, 8791009
3. Adrb2 (Beta-2 adrenergic receptor): listed by LIANA mouse consensus, NicheNet v1, OmniPath ligrecextra; predicted; PMID 32196115
4. Adrb3 (Beta-3 adrenergic receptor): listed by LIANA mouse consensus, NicheNet v1, OmniPath ligrecextra; predicted; PMID 32196115
5. Ghsr (Growth hormone secretagogue receptor type 1): listed by CellChatDB v2, ConnectomeDB2025, LIANA mouse consensus; [this ligand] signalling; secreted signaling; inferred from the human pair; PMID 19088192
6. Gpr20 (G protein-coupled receptor 20): listed by LIANA mouse consensus, NicheNet v1, OmniPath ligrecextra; predicted; PMID 32196115
7. Pth1r (Parathyroid hormone/parathyroid hormone-related peptide receptor): listed by LIANA mouse consensus, NicheNet v1, OmniPath ligrecextra; predicted; PMID 32196115
8. Ramp2 (Receptor activity-modifying protein 2): listed by LIANA mouse consensus, NicheNet v1, OmniPath ligrecextra; predicted; PMID 32196115
9. Ramp3 (Receptor activity-modifying protein 3): listed by LIANA mouse consensus, NicheNet v1, OmniPath ligrecextra; predicted; PMID 32196115
10. Tshr (Thyrotropin receptor): listed by LIANA mouse consensus, NicheNet v1, OmniPath ligrecextra; predicted; PMID 32196115
11. Vipr2 (Vasoactive intestinal polypeptide receptor 2): listed by CellChatDB v2, LIANA mouse consensus, NicheNet v1; [this ligand] signalling; secreted signaling; predicted; PMID 10655511
12. Adcyap1r1 (Pituitary adenylate cyclase-activating polypeptide type I receptor): listed by LIANA mouse consensus, NicheNet v1; predicted
13. Gpr84 (G protein-coupled receptor 84): listed by LIANA mouse consensus, NicheNet v1; predicted
14. A0A0R4J100: listed by OmniPath ligrecextra; PMID 32196115
15. Adora2a (Adenosine receptor A2a): listed by NicheNet v1; predicted
16. Adora2b (Adenosine receptor A2b): listed by NicheNet v1; predicted
17. Adrb1 (Beta-1 adrenergic receptor): listed by NicheNet v1; predicted
18. Avpr2 (Vasopressin V2 receptor): listed by NicheNet v1; predicted
19. Calcr (Calcitonin receptor): listed by NicheNet v1; predicted
20. Calcrl (Calcitonin gene-related peptide type 1 receptor): listed by NicheNet v1; predicted
21. Crhr1 (Corticotropin-releasing hormone receptor 1): listed by NicheNet v1; predicted
22. Crhr2 (Corticotropin-releasing hormone receptor 2): listed by NicheNet v1; predicted
23. Dpp4 (Dipeptidyl peptidase 4): listed by LIANA mouse consensus
24. Drd1 (Dopamine receptor D1): listed by NicheNet v1; predicted
25. Drd5 (Dopamine receptor D5): listed by NicheNet v1; predicted
26. Fshr (Follicle-stimulating hormone receptor): listed by NicheNet v1; predicted
27. Gcgr (Glucagon receptor): listed by NicheNet v1; predicted
28. Gipr (Gastric inhibitory polypeptide receptor): listed by NicheNet v1; predicted
29. Glp1r (Glucagon-like peptide 1 receptor): listed by NicheNet v1; predicted
30. Glp2r (Glucagon-like peptide 2 receptor): listed by NicheNet v1; predicted
31. Gpbar1 (G protein-coupled bile acid receptor 1): listed by NicheNet v1; predicted
32. Gpr15 (G protein-coupled receptor 15): listed by NicheNet v1; predicted
33. Gpr150 (Probable G protein-coupled receptor 150): listed by NicheNet v1; predicted
34. Gpr176 (G protein-coupled receptor 176): listed by NicheNet v1; predicted
35. Gpr25 (C-X-C chemokine receptor GPR25): listed by NicheNet v1; predicted
36. Gpr27 (Probable G protein-coupled receptor 27): listed by NicheNet v1; predicted
37. Gpr45 (Protein carrier GPR45): listed by NicheNet v1; predicted
38. Gpr83 (G protein-coupled receptor 83): listed by NicheNet v1; predicted
39. Hrh2 (Histamine H2 receptor): listed by NicheNet v1; predicted
40. Htr4 (5-hydroxytryptamine receptor 4): listed by NicheNet v1; predicted
41. Htr6 (5-hydroxytryptamine receptor 6): listed by NicheNet v1; predicted
42. Htr7 (5-hydroxytryptamine receptor 7): listed by NicheNet v1; predicted
43. Lhcgr (Lutropin-choriogonadotropic hormone receptor): listed by NicheNet v1; predicted
44. Mc1r (Melanocyte-stimulating hormone receptor): listed by NicheNet v1; predicted
45. Mc2r (Adrenocorticotropic hormone receptor): listed by NicheNet v1; predicted
46. Mc3r (Melanocortin receptor 3): listed by NicheNet v1; predicted
47. Mc4r (Melanocortin receptor 4): listed by NicheNet v1; predicted
48. Mc5r (Melanocortin receptor 5): listed by NicheNet v1; predicted
49. Npsr1 (Neuropeptide S receptor): listed by NicheNet v1; predicted
50. Ptgdr (Prostaglandin D2 receptor): listed by NicheNet v1; predicted
51. Ptger2 (Prostaglandin E2 receptor EP2 subtype): listed by NicheNet v1; predicted
52. Ptger4 (Prostaglandin E2 receptor EP4 subtype): listed by NicheNet v1; predicted
53. Ptgir (Prostacyclin receptor): listed by NicheNet v1; predicted
54. Pth2r (Parathyroid hormone 2 receptor): listed by NicheNet v1; predicted
55. Ramp1 (Receptor activity-modifying protein 1): listed by NicheNet v1; predicted
56. Rxfp1 (Relaxin receptor 1): listed by NicheNet v1; predicted
57. Rxfp2 (Relaxin receptor 2): listed by NicheNet v1; predicted
58. Sctr (Secretin receptor): listed by NicheNet v1; predicted
59. Taar1 (Trace amine-associated receptor 1): listed by NicheNet v1; predicted

Ligand: Ghrh
Protein name: Somatoliberin